GLTPD2 (Homo sapiens): relations recorded in Comparative Toxicogenomics Database

GLTPD2 is affected by O-methyleugenol [PMID 32234424]; Resveratrol [PMID 23557933]; aflatoxin B1 [PMID 20106945, 22100608]; benzo[a]pyrene [PMID 20106945, 27901495, 32234424]; bisphenol A [PMID 31601247]; cyclosporin A [PMID 20106945, 25562108]; dicrotophos [PMID 28302478]; fulvestrant [PMID 31601247]; iron dichloride [PMID 35984750]; lead(0) [PMID 19921347, 28903495]; quercetin [PMID 21632981]; sunitinib [PMID 31533062]; titanium dioxide [PMID 34973136]; valproic acid [PMID 29154799].